Curated chemical-gene interactions, Comparative Toxicogenomics Database
Organism: Rattus norvegicus

Interactions in context:
- the compound inhibits the reaction [SLC52A3 protein results in increased transport of Riboflavin] (PMID 19122205)

Compound: lumiflavin (MeSH C001922)
